EC 3.1.1.74: cutinase (BRENDA) (part 5 of 10)
Reaction: cutin + H2O = 2 cutin monomers
Function in Alternaria brassicicola: biophysical parameters of cutinase as a function of pH, overview [Baker 2012]; evolution (cutinases are serine hydrolases that belong to the alpha/beta-hydrolase superfamily, which is divided into 2 eukaryotic and one prokaryotic subgroup, phylogenetic tree, overview. They possess a classical Ser-His-Asp catalytic triad, in which the catalytic serine is exposed to solvent. Because cutinases lack the hydrophobic lid that covers the active site serine in true lipases, the cutinase active site is large enough to accommodate the high-molecular-weight substrate cutin, and some of them can also hydrolyse high-molecular-weight synthetic polyesters) [Chen 2013]; malfunction (specific inhibition of the enzyme blocks infectivity in several pathogen/host systems) [Chen 2013]; the enzyme possesses a classical Ser-His-Asp catalytic triad, in which the catalytic serine is exposed to solvent [Chen 2013]; physiological function (role of cutinase in the infection of plants by fungi. Fungal spores landing on the plant cuticle respond to cutin monomers by expressing cutinase) [Chen 2013]
Localisation in Alternaria brassicicola: extracellular [Chen 2013]
Post-translational modification in Alternaria brassicicola: glycoprotein (the glycosylated form of CUTAB1 has a MW of 24000 Da. The non-glycosylated form of CUTAB1 has a MW of 20000 Da) [Koschorreck 2010]
Variants in Alternaria brassicicola: A84F (mutation in the small helical flap, significantly increases the activity towards longer chain substrates like 4-nitrophenyl palmitate) [Koschorreck 2010]; I183A (mutation in the hydrophobic binding loop, drastically reduces the overall activity) [Koschorreck 2010]; L181A (mutation in the hydrophobic binding loop, drastically reduces the overall activity) [Koschorreck 2010]; L80A (mutation in the hydrophobic binding loop, drastically reduces the overall activity) [Koschorreck 2010]
Subunits in Alternaria brassicicola: monomer (1 * 24000, SDS-PAGE, glycosylated CUTAB1. 1 * 20000, SDS-PAGE, non-glycosylated CUTAB1) [Koschorreck 2010]
Molecular weight in Alternaria brassicicola: 20000 Da (1 * 24000, SDS-PAGE, glycosylated CUTAB1. 1 * 20000, SDS-PAGE, non-glycosylated CUTAB1) [Koschorreck 2010]; 24000 Da (1 * 24000, SDS-PAGE, glycosylated CUTAB1. 1 * 20000, SDS-PAGE, non-glycosylated CUTAB1) [Koschorreck 2010]
pH optimum in Alternaria brassicicola: 7.5-8 (assay at) [Baker 2012]
pH range in Alternaria brassicicola: 7-9 (at both, room temperature and 40°C) [Koschorreck 2010]; 3-8 [Baker 2012]
Temperature optimum in Alternaria brassicicola: 40 °C [Koschorreck 2010]; 25 °C (assay at) [Baker 2012]
pH stability in Alternaria brassicicola: the enzyme is unstable and functions poorly at high temperatures as well as at acidic pH conditions, biophysical parameters of cutinase as a function of pH, overview [Baker 2012]
Thermal stability in Alternaria brassicicola: 40 °C (retains 84% of its initial activity at 40°C and pH 8.0 for 5 days) [Koschorreck 2010]; the enzyme is unstable and functions poorly at high temperatures as well as at acidic pH conditions, differential scanning calorimetry thermograms of cutinase, overview [Baker 2012]
Cloning in Alternaria brassicicola: PCR product digested with EcoRI and NotI, and ligated in corresponding sites of the linearized pPICZalphaA vector. Transformation of Escherichia coli DH5alpha cells. Wild-type and mutants heterologously expressed in Pichia pastoris X-33 cells under the control of the methanol-inducible AOX1 promoter [Koschorreck 2010]
Purification in Alternaria brassicicola: wild-type and mutants purified by ultrafiltration, wild-type further purified by hydrophobic interaction chromatography and ammonium sulfate precipitation, 1.6fold with a yield of 70% [Koschorreck 2010]
Application in Alternaria brassicicola: degradation (biotechnological applications of cutinases for synthetic polyester degradation) [Baker 2012]
Names used in Alternaria brassicicola: CUTAB1 [Koschorreck 2010]; cutinase [Koschorreck 2010]

Protein in Aspergillus oryzae: studied in [Pio 2009, Liu 2009, Baker 2012]; cutL1 (P52956) (Cut1; gene cut1, the organism harbors two cutinases) [Chen 2013]; I7GSC4 [Terauchi 2017, Takahashi 2015]; cutL1 (P52956) [Shirke 2016b, Aoyagi 2016]
Natural substrates and products in Aspergillus oryzae: cutin + H2O -> cutin monomers (cutinases perform their catalysis in two discrete steps, with a covalent intermediate that links the catalytic serine to the carbonyl group of the ester being hydrolyzed) [Chen 2013]; cutinases are capable of catalyzing esterification and transesterification [Chen 2013]
Substrates and products in Aspergillus oryzae: 4-nitrophenyl acetate + H2O -> 4-nitrophenol + acetate [Liu 2009, Chen 2013]; 4-nitrophenyl butyrate + H2O -> 4-nitrophenol + butyrate [Liu 2009, Baker 2012, Chen 2013, Shirke 2016b]; 4-nitrophenyl hexanoate -> 4-nitrophenol + hexanoate [Liu 2009]; 4-nitrophenyl valerate -> 4-nitrophenol + pentanoate [Liu 2009]; the cutinase demonstrates enhanced poly(epsilon-caprolactone) hydrolysis at high temperatures and under all pH value. The cutinase shows activity on 4-nitrophenyl butyrate [Baker 2012]; 4-nitrophenyl hexanoate + H2O -> 4-nitrophenol + hexanoate [Chen 2013]; 4-nitrophenyl valerate + H2O -> 4-nitrophenol + valerate [Chen 2013]; cutin + H2O -> cutin monomers [Chen 2013]; polybutylene succinate co-adipate + H2O -> ? [Takahashi 2015]; poly(epsilon-caprolactone) + H2O -> ? [Shirke 2016b]
KM in Aspergillus oryzae: 0.00004 mM for 4-nitrophenyl valerate (in 14.5 mM Tris-HCl buffer, pH 7.5, 0.75% glycerol) [Liu 2009]; 0.00021 mM for 4-nitrophenyl butyrate (in 14.5 mM Tris-HCl buffer, pH 7.5, 0.75% glycerol) [Liu 2009]; 0.00029 mM for 4-nitrophenyl hexanoate (in 14.5 mM Tris-HCl buffer, pH 7.5, 0.75% glycerol) [Liu 2009]; 0.00496 mM for 4-nitrophenyl acetate (in 14.5 mM Tris-HCl buffer, pH 7.5, 0.75% glycerol) [Liu 2009]; comparison of kinetics of cutinases from different organisms, overview [Baker 2012]; 0.029 mM for 4-nitrophenyl butyrate (pH 7.5, 25°C) [Baker 2012]; 55.3 mM for 4-nitrophenyl valerate (pH and temperature not specified in the publication) [Chen 2013]; 59.2 mM for 4-nitrophenyl butyrate (pH and temperature not specified in the publication) [Chen 2013]
kcat in Aspergillus oryzae: 0.0163 s-1 for 4-nitrophenyl butyrate (pH 7.5, 25°C) [Baker 2012]
kcat/KM in Aspergillus oryzae: 0.00000167 mM-1 s-1 for 4-nitrophenyl acetate (in 14.5 mM Tris-HCl buffer, pH 7.5, 0.75% glycerol) [Liu 2009]; 0.000023 mM-1 s-1 for 4-nitrophenyl hexanoate (in 14.5 mM Tris-HCl buffer, pH 7.5, 0.75% glycerol) [Liu 2009]; 0.000053 mM-1 s-1 for 4-nitrophenyl valerate (in 14.5 mM Tris-HCl buffer, pH 7.5, 0.75% glycerol) [Liu 2009]; 0.0000582 mM-1 s-1 for 4-nitrophenyl butyrate (in 14.5 mM Tris-HCl buffer, pH 7.5, 0.75% glycerol) [Liu 2009]; 0.0567 mM-1 s-1 for 4-nitrophenyl butyrate (pH 7.5, 25°C) [Baker 2012]
Function in Aspergillus oryzae: physiological function (cutinases are hydrolytic enzymes that share properties of lipases and esterases, they are active regardless of the presence of an interface) [Pio 2009]; biophysical parameters of cutinase as a function of pH, overview [Baker 2012]; evolution (cutinases are serine hydrolases that belong to the alpha/beta-hydrolase superfamily, which is divided into 2 eukaryotic and one prokaryotic subgroup, phylogenetic tree, overview. They possess a classical Ser-His-Asp catalytic triad, in which the catalytic serine is exposed to solvent. Because cutinases lack the hydrophobic lid that covers the active site serine in true lipases, the cutinase active site is large enough to accommodate the high-molecular-weight substrate cutin, and some of them can also hydrolyse high-molecular-weight synthetic polyesters) [Chen 2013]; malfunction (specific inhibition of the enzyme blocks infectivity in several pathogen/host systems) [Chen 2013]; the enzyme possesses a classical Ser-His-Asp catalytic triad, in which the catalytic serine is exposed to solvent, the catalytic triad, formed by S126, H194, and D181, and key residues in the oxyanion hole, S48 and Q127 [Chen 2013]; physiological function (role of cutinase in the infection of plants by fungi. Fungal spores landing on the plant cuticle respond to cutin monomers by expressing cutinase) [Chen 2013]; physiological function (Aspergillus oryzae hydrophobin RolA adheres to the substrate polybutylene succinate co-adipate and promotes degradation by interacting with polyesterase CutL1 and recruiting it to the substrate surface. Residue D30 of CutL is involved in the CutL1-RolA interaction) [Terauchi 2017]; physiological function (in a liquid medium containing the polybutylene succinate co-adipate, Aspergillus oryzae produces RolA, a hydrophobin, and cutinase CutL1, which degrades polybutylene succinate co-adipate. Secreted RolA attaches to the surface of the polybutylene succinate co-adipate particles and recruits CutL1. Residues Asp142, Asp171 and Glu31, located on the hydrophilic molecular surface of CutL1, and His32 and Lys34, located in the N-terminus of RolA, play crucial roles in the RolA-CutL1 interaction via ionic interactions) [Takahashi 2015]
Localisation in Aspergillus oryzae: extracellular [Chen 2013]; endoplasmic reticulum (the mutant enzyme Q110W/K114W is retained in the endoplasmic reticulum whereas wild-type enzyme is secreted) [Shirke 2016b]
Variants in Aspergillus oryzae: because the organism has a low but significant FAE activity, it may be easier to introduce a high level of FAE activity in cutinases through point mutations [Pio 2009]; D30S (mutation increases the KD value for interaction with hydrophobin RolA) [Terauchi 2017]; D30S/E31S/D142S/D171S (mutation D30S increases the KD value for interaction with hydrophobin RolA in comparison with mutant E31S/D142S/D171S) [Terauchi 2017]; A102D/Q105R/G106E (pH-optima for activity and stability are identical to wild-type enzym. Improvement in Tm-value of 3.4°C. Increased half-life at 6°C relative to the wild-type enzyme of approximately 3fold) [Shirke 2016b]; A102D/Q105R/G106E/N133A/S140P/E161T/A166P (large improvement of stability at 60°C) [Shirke 2016b]; A102D/Q105R/G106E/N133A/S140P/E161T/A166P/K137E (large improvement of stability at 60°C) [Shirke 2016b]; A102D/Q105R/G106E/Q98N/A99D/E109Q (thermodynamically most stable variant, improving on wild-type enzyme by 6.7 kJ/mol) [Shirke 2016b]; A178P/V179P (loss of stability and activity) [Shirke 2016b]; K174R/Y176F/A178E/D200R/G202E/D203E/D206R (mutant enzyme shows an increased kinetic stability) [Shirke 2016b]; L26D/G28E/D30R/K67R (improvement in Tm-value of 0.7°C) [Shirke 2016b]; mutational analysis toward the thermostabilization of the enzyme. Mutants with increased thermal unfolding temperature and increase in the half-life of the enzyme activity at 60°C do not display improved rate or temperature optimum of enzyme activity. Surface salt bridge optimization produces enthalpic stabilization. Mutations to proline reduces the entropy loss upon folding. The lack of a correlative increase in the temperature optimum of catalytic activity with thermodynamic stability suggests that the active site is locally denatured at a temperature below the thermal unfolding temperature of the global structure [Shirke 2016b]; N133A/S140P/E161T/A166P (proline mutations contribute to themostabilization by decreasing the entropy lost upon folding. Improvement in Tm of 1.7°C. Increased half-life at 6°C relative to the wild-type enzyme of approximately 2fold) [Shirke 2016b]; Q110W/K114W (the mutant enzyme is retained in the endoplasmic reticulum whereas wild-type enzyme is secreted) [Shirke 2016b]; R46P (the Tm-value is 3°C below that of wild-type enzyme) [Shirke 2016b]; T84R/D86L/A99E/A100S (decrease in thermostability relative to the wild-type enzyme. Large losses in 4-nitrophenyl butyrate (about 70%) and poly(epsilon-caprolactone) (about 90%) activities) [Shirke 2016b]
Variants in Aspergillus oryzae: V150I/I136V (mutation do not provide any improvement in stability) [Shirke 2016b]
Subunits in Aspergillus oryzae: monomer (crystallography) [Liu 2009]
pH optimum in Aspergillus oryzae: 7.5-8 (assay at) [Baker 2012]
pH range in Aspergillus oryzae: 5-9 (has activity superior to lipases) [Pio 2009]; 3-8 [Baker 2012]
Temperature optimum in Aspergillus oryzae: 25 °C (assay at) [Baker 2012]
pH stability in Aspergillus oryzae: the enzyme is unstable and functions poorly at high temperatures as well as at acidic pH conditions, biophysical parameters of cutinase as a function of pH, overview [Baker 2012]
Thermal stability in Aspergillus oryzae: 59 °C (melting temperature. Maintains a high level of activity at 40 °C) [Liu 2009]; the enzyme is unstable and functions poorly at high temperatures as well as at acidic pH conditions, differential scanning calorimetry thermograms of cutinase, overview [Baker 2012]; 60 °C (t1/2-value: 4.5 h (wild-type enzyme), 40 h (mutant enzymes A102D/Q105R/G106E/N133A/S140P/E161T/A166P and 102D/Q105R/G106E/N133A/S140P/E161T/A166P/K137E), 11.2 h (mutant enzyme A102D/Q105R/G106E/Q98N/A99D/E109Q)) [Shirke 2016b]; 65 °C (t1/2-value: 10 min (wild-type enzyme), 4 h (mutant enzyme A102D/Q105R/G106E/N133A/S140P/E161T/A166P), 5 h (mutant enzyme A102D/Q105R/G106E/N133A/S140P/E161T/A166P/K137E)) [Shirke 2016b]
Crystal structure in Aspergillus oryzae: to 1.75 A resolution. Alpha/beta fold hallmarked by a central beta-sheet of 5 parallel strands surrounded by 10 alpha-helices. An additional disulfide bond and a topologically favored catalytic triad (Ser126, Asp181, and His194), with a continuous and deep groove [Liu 2009]; PDB IDs 3GBS, 3PQD, X-ray diffraction structure determination at 1.75 A resolution [Chen 2013]
Cloning in Aspergillus oryzae: heterologously expressed in Pichia pastoris using the strong methanol-induced AOX I promoter. The protein is expressed with the Saccharomyces cerevisiae alpha factor tag on the N-terminal for extracellular secretion and the six histidine tag on the C-terminus for ease of purification using affinity chromatography [Shirke 2016b]; expression in Saccharomyces cerevisiae [Aoyagi 2016]
Application in Aspergillus oryzae: industry (useful as biocatalysts in systems involving hydrolysis, esterification, and transesterification reactions. Displays a stability profile that is well-fitted to the industrial process) [Pio 2009]; biotechnology (engineering new cutinase-inspired biocatalysts with tailor-made properties) [Liu 2009]; degradation (biotechnological applications of cutinases for synthetic polyester degradation) [Baker 2012]; synthesis (expression of enzyme in Saccharomyces cerevisiae. Approximately 28% of the cutinase localizes to the cell walls and/or between cell wall and cell membrane. Protoplasts entrapped in a membrane capsule with a low-viscous liquid-core of 1.92 % w/v calcium-alginate in a static culture secrete measurable amounts of cutinase into the broth. The entrapped protoplasts are cultivated in a shake flask at low osmotic pressure without disruption. During 60 h of cultivation, the extracellular cutinase activity of the free protoplasts at 29.3 atm and protoplasts entrapped in the capsule at 17.2 atm are 0.13 and 0.39 U/mL, respectively) [Aoyagi 2016]
Names used in Aspergillus oryzae: cutin hydrolase [Pio 2009]; cutinase [Pio 2009, Liu 2009, Shirke 2016b]; cutinase 1 [Chen 2013]; CutL1 [Terauchi 2017, Takahashi 2015]; CutL [Shirke 2016b]

Protein in Fusarium vanettenii: expression in Escherichia coli [Serralha 2001]; studied in [Calado 2002, Petersen 2001, Baptista 2003, Vidinha 2006, Martinho 2003, Badenes 2011a, Badenes 2011b, Chen 2010, De Barros 2010]; CUT1 (P00590) [Gross 2017, Hong 2019]
Natural substrates and products in Fusarium vanettenii: cutinase is an esterase, whose active site, located at the middle of a sharp turn between beta-strand and alpha-helix, is composed by the triad Ser120, Asp175 and His188 [Badenes 2011a]; the enzyme exhibits a broad substrate specificity against plant cutin, synthetic polyesters, insoluble triglycerides, and soluble esters [Chen 2010]
Substrates and products in Fusarium vanettenii: the enzyme catalyzes the transesterification of triolein and methanol, overview [Badenes 2011a]; 4-nitrophenyl butyrate + H2O -> 4-nitrophenol + butyrate [Chen 2010]; 4-nitrophenyl palmitate + H2O -> 4-nitrophenol + palmitate [Chen 2010]; tributyrin + H2O -> ? [Chen 2010]; triolein + H2O -> ? [Chen 2010]; 4-nitrophenylbutyrate + H2O -> 4-nitrophenol + butyrate [De Barros 2010]; cutinase catalyzes esterification of caproic acid in an organic solvent system, alcohol, acid and n-decane are mixed thoroughly in iso-octane before the addition of the lyophilized enzyme, overview. The main kinetic characteristics observed in esterification reaction follow an ordered Ping-Pong Bi-Bi mechanism [De Barros 2010]; (ethylene terephthalate)n + H2O -> ethylene glycol + ? [Gross 2017]; poly(ethyl acrylate) + H2O -> poly(acrylic acid) + ethanol [Hong 2019]; poly(methyl acrylate) + H2O -> poly(acrylic acid) + methanol [Hong 2019]
Metals and ions in Fusarium vanettenii: Co2+ (activates 7% at 1 mM) [Chen 2010]; Mn2+ (activates 36% at 1 mM) [Chen 2010]; EDTA has no effect on enzyme activity at 10 mM [Chen 2010]; Ni2+ (activates isozyme Tfu 0882 5% and isozyme Tfu 0883 7% at 1 mM) [Chen 2010]
Inhibitors (-) in Fusarium vanettenii: glycerol [Badenes 2011a]; methanol [Badenes 2011a]; glycerol inhibits the transesterification activity of the cutinase after 10 min of incubation [Badenes 2011b]; Ca2+ (inhibits 6% at 1 mM) [Chen 2010]; Cr3+ (inhibits 72% at 1 mM) [Chen 2010]; Cu2+ (inhibits 17% at 1 mM) [Chen 2010]; Fe2+ (inhibits 54% at 1 mM) [Chen 2010]; Hg2+ (inhibits completely at 1 mM) [Chen 2010]; Mg2+ (inhibits 11% at 1 mM) [Chen 2010]; Pb2+ (inhibits 39% at 1 mM) [Chen 2010]; Zn2+ (inhibits 18% at 1 mM) [Chen 2010]; ethylene glycol (cleavage product accumulation decreases the activity of cutinase during PET hydrolysis) [Gross 2017]
KM in Fusarium vanettenii: kinetic model of transesterification of triolein and methanol, overview [Badenes 2011a]; 0.272 mM for 4-nitrophenyl butyrate (pH 8.0, 60°C, recombinant cutinase FspC) [Chen 2010]
kcat in Fusarium vanettenii: 837 s-1 for 4-nitrophenyl butyrate (pH 8.0, 60°C, recombinant cutinase FspC) [Chen 2010]
kcat/KM in Fusarium vanettenii: 3200 mM-1 s-1 for 4-nitrophenyl butyrate (pH 8.0, 60°C, recombinant cutinase FspC) [Chen 2010]
Specific activity in Fusarium vanettenii: 170 µmol/min/mg (lyophilized cutinase, pH 8.0, 30°C) [De Barros 2010]
Post-translational modification in Fusarium vanettenii: glycoprotein two differently glycosylated forms of 22800 and 24900 Da [Calado 2002]
Variants in Fusarium vanettenii: L153Q site-directed mutagenesis, the mutant shows transesterification activity similar to the wild-type enzyme [Badenes 2011b]; cutinase is microencapsulated in reversed micelles of bis(2-ethylhexyl) sodium sulfosuccinate in isooctane for the production of alkyl esters, known as biodiesel, evaluation of the system stability using wild-type enzyme and three mutants, L153Q, T179C and S54D, method evaluation, overview. Loss of 45% of wild-type cutinase activity when incubated in the micellar system for 3 h, and an additional loss of 90% of the activity is observed in the presence of methanol after 10 min of incubation [Badenes 2011b]; S54D site-directed mutagenesis, the mutant shows reduced transesterification activity compared to the wild-type enzyme [Badenes 2011b]; T179C site-directed mutagenesis, the mutant shows transesterification activity similar to the wild-type enzyme, T179C displays high stability in the presence of methanol with an activity loss of only 16% as compared to 90% loss of wild-type activity, the mutant is also more stable microencapsulated in reversed micelles of bis(2-ethylhexyl) sodium sulfosuccinate in isooctane [Badenes 2011b]
Subunits in Fusarium vanettenii: x * 22800, x * 24900, two differently glycosylated forms, SDS-PAGE [Calado 2002]; monomer [Chen 2010]
Molecular weight in Fusarium vanettenii: 22800 x * 22800, x * 24900, two differently glycosylated forms, SDS-PAGE [Calado 2002]; 24900 x * 22800, x * 24900, two differently glycosylated forms, SDS-PAGE [Calado 2002]
pH optimum in Fusarium vanettenii: 8.5 (study of thermal unfolding of enzyme as a function of pH-value in different buffers. At pH-optimum of 8.5, enzyme also has high thermal stability) [Petersen 2001]; 8 (assay at) [Badenes 2011a, Chen 2010, De Barros 2010]; 8.5 [Hong 2019]
pH range in Fusarium vanettenii: evaluation of temperature and pH effect on protein conformation and dynamics by study of fluorescence of the single tryptophan [Martinho 2003]
Temperature optimum in Fusarium vanettenii: 30 °C (assay at) [Badenes 2011a, De Barros 2010]; 40 °C [Chen 2010]
Temperature range in Fusarium vanettenii: evaluation of temperature and pH effect on protein conformation and dynamics by study of fluorescence of the single tryptophan [Martinho 2003]; 35 °C [Hong 2019]
Thermal stability in Fusarium vanettenii: study of thermal unfolding of enzyme as a function of pH-value in different buffers. At pH-optimum of 8.5, enzyme also has high thermal stability [Petersen 2001]
Storage in Fusarium vanettenii: 22°C, high stability [Calado 2002]
Organic solvents in Fusarium vanettenii: stability of the cutinase in different organic solvents. The cutinase is incubated with 75% v/v of organic solvent in assay buffer at 20°C for 18 h, overview [Chen 2010]
Cloning in Fusarium vanettenii: overexpression in Escherichia coli strain WK-6 [Badenes 2011a]; expression of cutinase FspC in Bacillus subtilis [Chen 2010]; recombinant expression of cutinase in Saccharomyces cerevisiae strain SU50 [De Barros 2010]
Purification in Fusarium vanettenii: recombinant cutinase FspC from Bacillus subtilis [Chen 2010]
Application in Fusarium vanettenii: biotechnology (immobilization of enzyme on sodium form of zeolite Y, half-life 590 days at 30°C. Immobilization on zolite A, halft-life of 54 days at 30°C. Half-lives after immobilization on Alumina and Accurel-PA6 are 109 and 10 days, resp. Higher temperatures induce a remarkable stability loss in all preparations. At 30°C, enzymatic activities obtained wit the immobilization on zeolite A are the highest ones) [Serralha 2001]; synthesis a high enzyme production, high specific enzyme activity, and high enzyme yield are obtained upon expression with a 5% air saturation of oxygen. At low dissolved oxygen concentration, enzyme yield and specific activity increase with increase of culture pH-value from 5.25 to 6.25 [Calado 2002]; biotechnology (adsorption of enzyme onto the surface of poly(methyl methacrylate) latex particles. Up to 50% decrease in specific activity at pH-values 4.5 and 5.2. Almost no inactivation upon adsorption at pH 7.0 and 9.2. 60% increase in maximum adsorption with temperature raising from 25 to 50°C) [Baptista 2003]; biotechnology (study on enzyme encapsulated in sol-gel matrices prepared with alkyl-alkoxysilane precursors of different chain length. Specific activity of entrapped enzyme is comparable to enzyme immobilized on zeolite Y, with incorporation of different additives bringing about an enhancement of enzyme activity and operational stability) [Vidinha 2006]; synthesis (recombinant cutinase from Fusarium solani pisi is used as a catalyst in enzymatic transesterification between a mixture of triglyceride oils and methanol for biodiesel production in a bis(2-ethylhexyl) sodium sulfosuccinate (AOT)/isooctane reversed micellar system, kinetics, overview) [Badenes 2011a]; synthesis recombinant cutinase from Fusarium solani pisi is used as a catalyst in enzymatic transesterification between a mixture of triglyceride oils and methanol for biodiesel production in a bis(2-ethylhexyl) sodium sulfosuccinate (AOT)/isooctane reversed micellar system, kinetics, overview [Badenes 2011b]; degradation (enzyme decreases the turbidity of poly(methyl acrylate) and poly(ethyl acrylate) dispersions) [Hong 2019]
Names used in Fusarium vanettenii: the cutinase is an esterase that belongs to the alpha/beta hydrolases family [Badenes 2011a]; FspC [Chen 2010]; Cut1 [Gross 2017]; cutinase 1 [Gross 2017]

Protein in Fusarium oxysporum: lycopersici 2; lini; lycopersici; gladioli [Garcia-Lepe 1997]; f. sp. pisi [Kim 2002, Kim 2005b, Ahn 2006, Kim 2007]; sp. pisi [Kim 2005a]; studied in [Pio 2009, Dimarogona 2015, Chaudhari 2015, Nikolaivits 2016, Kanelli 2015]; the organism harbors one cutinase [Chen 2013]
Natural substrates and products in Fusarium oxysporum: cutin + H2O -> cutin monomers [Chen 2013]; cutinases are capable of catalyzing esterification and transesterification [Chen 2013]
Substrates and products in Fusarium oxysporum: cutin + H2O -> ? [Garcia-Lepe 1997]; n-butyl benzyl phthalate + H2O -> 1,3-isobenzofurandione + n-butanol + benzyl alcohol (product: major product, less than 5% of byproducts such as dimethyl phthalate, butyl methyl phthalate) [Kim 2002]; dipropyl phthalate + H2O -> 1,3-isobenzofurandione + propanol [Kim 2005a]; malathion + H2O -> malathion monoacid + malathion diacid + ethanol (60% of initial 500 mg/l malathion are degraded within 0.5 h; product: diacid is the major degradation product) [Kim 2005b]; dipentyl phthalate + H2O -> ? (degradation rate of fungal cutinase is high, i.e., almost 60% of the initial dipentyl phthalate is decomposed within 2.5 hours, and nearly 40% of the degraded dipentyl phthalate disappears within the initial 15 min) [Ahn 2006]; 4-nitrophenyl butanoate + H2O -> 4-nitrophenol + butanoate [Kim 2007, Dimarogona 2015]; dihexyl phthalate + H2O -> 1,3-isobenzofurandione + ? [Kim 2007]; dihexylphthalate + H2O -> ? (degradation by cutinase is nearly 70% after 4 h, while 85% of the initial amount remains intact after 72 h of incubation with Candida cylindracea esterase. Products of cutinase-catalyzed hydrolysis are less toxic than those employing Candida cylindracea esterase) [Pio 2009]; malathion + H2O -> ? [Pio 2009]; 4-nitrophenyl acetate + H2O -> 4-nitrophenol + acetate [Dimarogona 2015]; 4-nitrophenyl laurate -> 4-nitrophenol + laurate [Dimarogona 2015]; the enzyme is capable of hydrolyzing polyethylene terephthalate model substrates and synthetic polymers [Dimarogona 2015]; tyrosol + vinyl acetate -> tyrosyl acetate + vinyl alcohol [Nikolaivits 2016]; tyrosol + vinyl butanoate -> tyrosyl butanoate + vinyl alcohol (41.8% yield) [Nikolaivits 2016]; tyrosol + vinyl decanoate -> tyrosyl decanoate + vinyl alcohol (poor substrate) [Nikolaivits 2016]; tyrosol + vinyl laurate -> tyrosyl laurate + vinyl alcohol (poor substrate) [Nikolaivits 2016]; tyrosol + vinyl propionate -> tyrosyl propionate + vinyl alcohol (38.6% yield) [Nikolaivits 2016]; poly(ethylene terephthalate) + H2O -> terephthalate + ? [Kanelli 2015]
KM in Fusarium oxysporum: 0.7 mM for 4-nitrophenyl butanoate (pH 6.0, 40°C) [Dimarogona 2015]; 2.1 mM for 4-nitrophenyl laurate (pH 6.0, 40°C) [Dimarogona 2015]; 5.4 mM for 4-nitrophenyl acetate (pH 6.0, 40°C) [Dimarogona 2015]
kcat in Fusarium oxysporum: 8.3 s-1 for 4-nitrophenyl laurate (pH 6.0, 40°C) [Dimarogona 2015]; 111.9 s-1 for 4-nitrophenyl butanoate (pH 6.0, 40°C) [Dimarogona 2015]; 121 s-1 for 4-nitrophenyl acetate (pH 6.0, 40°C) [Dimarogona 2015]
kcat/KM in Fusarium oxysporum: 3.9 mM-1 s-1 for 4-nitrophenyl laurate (pH 6.0, 40°C) [Dimarogona 2015]; 22.5 mM-1 s-1 for 4-nitrophenyl acetate (pH 6.0, 40°C) [Dimarogona 2015]; 152.5 mM-1 s-1 for 4-nitrophenyl butanoate (pH 6.0, 40°C) [Dimarogona 2015]
Function in Fusarium oxysporum: physiological function (cutinases are hydrolytic enzymes that share properties of lipases and esterases, they are active regardless of the presence of an interface) [Pio 2009]; evolution (cutinases are serine hydrolases that belong to the alpha/beta-hydrolase superfamily, which is divided into 2 eukaryotic and one prokaryotic subgroup, phylogenetic tree, overview. They possess a classical Ser-His-Asp catalytic triad, in which the catalytic serine is exposed to solvent. Because cutinases lack the hydrophobic lid that covers the active site serine in true lipases, the cutinase active site is large enough to accommodate the high-molecular-weight substrate cutin, and some of them can also hydrolyse high-molecular-weight synthetic polyesters) [Chen 2013]; malfunction (specific inhibition of the enzyme blocks infectivity in several pathogen/host systems) [Chen 2013]; the enzyme possesses a classical Ser-His-Asp catalytic triad, in which the catalytic serine is exposed to solvent [Chen 2013]; physiological function (role of cutinase in the infection of plants by fungi. Fungal spores landing on the plant cuticle respond to cutin monomers by expressing cutinase) [Chen 2013]
Expression in Fusarium oxysporum: up-regulated (growth on agro industrial wastes can be used as inducer of cutinase production, e.g. peels of multi green colored watermelon) [Chaudhari 2015]
Localisation in Fusarium oxysporum: extracellular [Chen 2013]; cytoplasm (recombinant protein) [Dimarogona 2015]; periplasm (recombinant protein) [Dimarogona 2015]
Source tissue in Fusarium oxysporum: production of Fusarium oxysporum cutinase by solid-state fermentation using Brazilian agricultural by-products, with maximum yield 21.7 U/mL after 120 h of fermentation at 28.3°C [Chen 2013]
Subunits in Fusarium oxysporum: x * 231740, calculated from sequence, x * 23000, SDS-PAGE [Dimarogona 2015]
pH optimum in Fusarium oxysporum: 8 [Dimarogona 2015, Kanelli 2015]; 7 (transesterification reaction) [Nikolaivits 2016]
Temperature optimum in Fusarium oxysporum: 40 °C [Dimarogona 2015, Kanelli 2015]; 25 °C (transesterification reaction) [Nikolaivits 2016]; 40 °C (hydrolysis reaction) [Nikolaivits 2016]
pI in Fusarium oxysporum: 8.4 (calculated from sequence) [Dimarogona 2015]
Crystal structure in Fusarium oxysporum: modeling of structure [Dimarogona 2015]
Cloning in Fusarium oxysporum: expression in Escherichia coli [Dimarogona 2015]

References:
[Garcia-Lepe 1997] Garcia-Lepe, R.; Nuero, O.M.; Reyes, F.; Santamaria, F. Lipases in autolysed cultures of filamentous fungi (1997), Lett. Appl. Microbiol., 25, 127-130.
[Kim 2002] Kim, Y.H.; Lee, J.; Ahn, J.Y.; Gu, M.B.; Moon, S.H. Enhanced degradation of an endocrine-disrupting chemical, butyl benzyl phthalate, by Fusarium oxysporum f. sp. pisi cutinase (2002), Appl. Environ. Microbiol., 68, 4684-4688.
[Kim 2005a] Kim, Y.H.; Min, J.; Bae, K.D.; Gu, M.B.; Lee, J. Biodegradation of dipropyl phthalate and toxicity of its degradation products: a comparison of Fusarium oxysporum f. sp. pisi cutinase and Candida cylindracea esterase (2005), Arch. Microbiol., 184, 25-31.
[Serralha 2001] Serralha, F.N.; Lopes, J.M.; Ferreira, L.F.V.; Lemos, F.; Prazeres, D.M.F.; Aires-Barros, M.R.; Cabral, J.M.S.; Ribeiro, F.R. Conformational changes induced by immobilization of a recombinant cutinase on zeolites (2001), Catal. Lett., 73, 63-66.
[Kim 2005b] Kim, Y.H.; Ahn, J.Y.; Moon, S.H.; Lee, J. Biodegradation and detoxification of organophosphate insecticide, malathion by Fusarium oxysporum f. sp. pisi cutinase (2005), Chemosphere, 60, 1349-1355.
[Calado 2002] Calado, C.R.C.; Taipa, M.A.; Cabral, J.M.S.; Fonseca, L.P. Optimisation of culture conditions and characterisation of cutinase produced by recombinant Saccharomyces cerevisiae (2002), Enzyme Microb. Technol., 31, 161-170.
[Petersen 2001] Petersen, S.B.; Fojan, P.; Petersen, E.I.; Neves Petersen, M.T. The thermal stability of the Fusarium solani pisi cutinase as a function of pH (2001), J. Biomed. Biotechnol., 1, 62-69.
[Baptista 2003] Baptista, R.P.; Santos, A.M.; Fedorov, A.; Martinho, J.M.; Pichot, C.; Elaissari, A.; Cabral, J.M.; Taipa, M.A. Activity, conformation and dynamics of cutinase adsorbed on poly(methyl methacrylate) latex particles (2003), J. Biotechnol., 102, 241-249.
[Vidinha 2006] Vidinha, P.; Augusto, V.; Almeida, M.; Fonseca, I.; Fidalgo, A.; Ilharco, L.; Cabral, J.M.; Barreiros, S. Sol-gel encapsulation: an efficient and versatile immobilization technique for cutinase in non-aqueous media (2006), J. Biotechnol., 121, 23-33.
[Martinho 2003] Martinho, J.M.; Santos, A.M.; Fedorov, A.; Baptista, R.P.; Taipa, M.A.; Cabral, J.M. Fluorescence of the single tryptophan of cutinase: temperature and pH effect on protein conformation and dynamics (2003), Photochem. Photobiol., 78, 15-22.
[Ahn 2006] Ahn, J.Y.; Kim, Y.H.; Min, J.; Lee, J. Accelerated degradation of dipentyl phthalate by Fusarium oxysporum f. sp. pisi cutinase and toxicity evaluation of its degradation products using bioluminescent bacteria (2006), Curr. Microbiol., 52, 340-344.
[Kim 2007] Kim, Y.H.; Seo, H.S.; Min, J.; Kim, Y.C.; Ban, Y.H.; Han, K.Y.; Park, J.S.; Bae, K.D.; Gu, M.B.; Lee, J. Enhanced degradation and toxicity reduction of dihexyl phthalate by Fusarium oxysporum f. sp. pisi cutinase (2007), J. Appl. Microbiol., 102, 221-228.
[Pio 2009] Pio, T.; Macedo, G. Cutinases: Properties and industrial applications (2009), Adv. Appl. Microbiol., 66, 77-95.
[Koschorreck 2010] Koschorreck, K.; Liu, D.; Kazenwadel, C.; Schmid, R.D.; Hauer, B. Heterologous expression, characterization and site-directed mutagenesis of cutinase CUTAB1 from Alternaria brassicicola (2010), Appl. Microbiol. Biotechnol., 87, 991-997.
[Liu 2009] Liu, Z.; Gosser, Y.; Baker, P.J.; Ravee, Y.; Lu, Z.; Alemu, G.; Li, H.; Butterfoss, G.L.; Kong, X.P.; Gross, R.; Montclare, J.K. Structural and functional studies of Aspergillus oryzae cutinase: enhanced thermostability and hydrolytic activity of synthetic ester and polyester degradation (2009), J. Am. Chem. Soc., 131, 15711-15716.
[Baker 2012] Baker, P.; Poultney, C.; Liu, Z.; Gross, R.; Montclare, J. Identification and comparison of cutinases for synthetic polyester degradation (2012), Appl. Microbiol. Biotechnol., 93, 229-240.
[Badenes 2011a] Badenes, S.; Lemos, F.; Cabral, J. Kinetics and mechanism of the cutinase-catalyzed transesterification of oils in AOT reversed micellar system (2011), Bioprocess Biosyst. Eng., 34, 1133-1142.
[Badenes 2011b] Badenes, S.; Lemos, F.; Cabral, J. Stability of cutinase, wild type and mutants, in AOT reversed micellar system-effect of mixture components of alkyl esters production (2011), J. Chem. Technol. Biotechnol., 86, 34-41.
[Chen 2010] Chen, S.; Su, L.; Billig, S.; Zimmermann, W.; Chen, J.; Wu, J. Biochemical characterization of the cutinases from Thermobifida fusca (2010), J. Mol. Catal. B, 63, 121-127.
[De Barros 2010] De Barros, D.; Lemos, F.; Fonseca, L.; Cabral, J. Kinetic cutinase-catalyzed esterification of caproic acid in organic solvent system (2010), J. Mol. Catal. B, 66, 285-293.
[Chen 2013] Chen, S.; Su, L.; Chen, J.; Wu, J. Cutinase: characteristics, preparation, and application (2013), Biotechnol. Adv., 31, 1754-1767.
[Dimarogona 2015] Dimarogona, M.; Nikolaivits, E.; Kanelli, M.; Christakopoulos, P.; Sandgren, M.; Topakas, E. Structural and functional studies of a Fusarium oxysporum cutinase with polyethylene terephthalate modification potential (2015), Biochim. Biophys. Acta, 1850, 2308-2317 .
[Terauchi 2017] Terauchi, Y.; Kim, Y.K.; Tanaka, T.; Nanatani, K.; Takahashi, T.; Abe, K. Asp30 of Aspergillus oryzae cutinase CutL1 is involved in the ionic interaction with fungal hydrophobin RolA (2017), Biosci. Biotechnol. Biochem., 81, 1363-1368 .
[Chaudhari 2015] Chaudhari, S.A.; Singhal, R.S. Cutin from watermelon peels A novel inducer for cutinase production and its physicochemical characterization (2015), Int. J. Biol. Macromol., 79, 398-404 .
[Gross 2017] Gross, C.; Hamacher, K.; Schmitz, K.; Jager, S. Cleavage product accumulation decreases the activity of cutinase during PET hydrolysis (2017), J. Chem. Inf. Model., 57, 243-255 .
[Nikolaivits 2016] Nikolaivits, E.; Norra, G.; Voutsas, E.; Topakas, E. Cutinase from Fusarium oxysporum catalyzes the acylation of tyrosol in an aqueous medium Optimization and thermodynamic study of the reaction (2016), J. Mol. Catal. B, 129, 29-36 .
[Takahashi 2015] Takahashi, T.; Tanaka, T.; Tsushima, Y.; Muragaki, K.; Uehara, K.; Takeuchi, S.; Maeda, H.; Yamagata, Y.; Nakayama, M.; Yoshimi, A.; Abe, K. Ionic interaction of positive amino acid residues of fungal hydrophobin RolA with acidic amino acid residues of cutinase CutL1 (2015), Mol. Microbiol., 96, 14-27 .
[Hong 2019] Hong, R.; Su, L.; Wu, J. Cutinases catalyze polyacrylate hydrolysis and prevent their aggregation (2019), Polym. Degrad. Stab., 159, 23-30 .
[Kanelli 2015] Kanelli, M.; Vasilakos, S.; Nikolaivits, E.; Ladas, S.; Christakopoulos, P.; Topakas, E. Surface modification of poly(ethylene terephthalate) (PET) fibers by a cutinase from Fusarium oxysporum (2015), Process Biochem., 50, 1885-1892 .
[Shirke 2016b] Shirke, A.N.; Basore, D.; Butterfoss, G.L.; Bonneau, R.; Bystroff, C.; Gross, R.A. Toward rational thermostabilization of Aspergillus oryzae cutinase Insights into catalytic and structural stability (2016), Proteins, 84, 60-72 .
[Aoyagi 2016] Aoyagi, H.; Katakura, Y.; Iwasaki, A. Production of secretory cutinase by recombinant Saccharomyces cerevisiae protoplasts (2016), SpringerPlus, 5, 1-6 .